blr
Escherichia coli K-12 MG1655, RegulonDB 14.5

Location: 1704551-1704676, forward strand
Promoter sequences: the transcription start is the capital letter

Genes in order:
1. blr (b4409): β-lactam resistance protein

Transcription units:
- blr, from promoter blrp (sigma38), start -39 from blr, sequence atcgcaaaaacctcagtaaaaatcttgctggagctattattgctaagtaacatttaccccCtgaagttaatggatcaatca. Strong evidence, PMID 10931331.
